Organisms with evidence: Zingiber officinale
Source: MetaCyc

Steps:
1. S-adenosyl-L-methionine + 1-(3,4-dihydroxyphenyl)-5-hydroxy-3-decanone => 6-gingerol + S-adenosyl-L-homocysteine + H+ (EC 2.1.1.-)
   enzyme: gingerol synthase, gene not recorded
   enzyme: gingerol synthase [Zingiber officinale], encoded by PKS

Genes (1): PKS

Pathway name: 6-gingerol biosynthesis

Identifier: PWY-6835
Pathway class: Phenylpropanoid Derivative Biosynthesis
Expected taxonomic range: Zingiberaceae
Expected taxonomic range: Zingiberaceae
